Reaction: UDPglucuronate + Denopamine <-> UDP + Denopamine beta-D-glucuronide (SABIO-RK)

Canis familiaris: glucuronosyltransferase (EC 2.4.1.17). Source: Regioselective glucuronidation of denopamine: marked species differences and identification of human udp-glucuronosyltransferase isoform (PMID 15608137).
  UDPglucuronate + Denopamine => Denopamine beta-D-glucuronide + UDP; tissue liver; rate law Michaelis-Menten; pH 7.5, 37 °C; concentration(unknown compound) 0.5 mg/ml, Vmax/Km(Denopamine) 3.567e-05 l g^-1 s^-1, Vmax 3.638e-07 ± 1.65e-08 mol s^-1 g^-1, concentration(UDPglucuronate) 0.005 M, Km(Denopamine) 0.01018 ± 0.00061 M, concentration(Denopamine) 1.56e-05 to 0.004 M
  UDPglucuronate + Denopamine => UDP + Denopamine beta-D-glucuronide; tissue liver; rate law Michaelis-Menten; pH 7.5, 37 °C; Vmax/Km(Denopamine) 2.7e-05 l g^-1 s^-1, concentration(UDPglucuronate) 0.005 M, concentration(Denopamine) 1.56e-05 to 0.004 M, concentration(unknown compound) 0.5 mg/ml, Vmax 9.467e-08 ± 2.167e-09 mol s^-1 g^-1, Km(Denopamine) 0.00351 ± 0.00014 M
Homo sapiens: glucuronosyltransferase (EC 2.4.1.17). Source: Regioselective glucuronidation of denopamine: marked species differences and identification of human udp-glucuronosyltransferase isoform (PMID 15608137).
  UDPglucuronate + Denopamine => Denopamine beta-D-glucuronide + UDP; tissue liver; rate law Michaelis-Menten; pH 7.5, 37 °C; Vmax 1.215e-07 ± 3.833e-09 mol s^-1 g^-1, Km(Denopamine) 0.00287 ± 0.00017 M, Vmax/Km(Denopamine) 4.233e-05 l g^-1 s^-1, concentration(UDPglucuronate) 0.005 M, concentration(unknown compound) 0.5 mg/ml, concentration(Denopamine) 1.56e-05 to 0.004 M
  Denopamine + UDPglucuronate => UDP + Denopamine beta-D-glucuronide; tissue jejunum; rate law Michaelis-Menten; pH 7.5, 37 °C; concentration(Denopamine) 1.56e-05 to 0.004 M, Km(Denopamine) 0.00299 ± 0.0003 M, Vmax 1.95e-08 ± 1.1e-08 mol s^-1 g^-1, concentration(unknown compound) 0.5 mg/ml, concentration(UDPglucuronate) 0.005 M, Vmax/Km(Denopamine) 6.5e-06 l g^-1 s^-1
  Denopamine + UDPglucuronate => Denopamine beta-D-glucuronide + UDP; tissue liver; inhibited by Diclofenac
  UDPglucuronate + Denopamine => UDP + Denopamine beta-D-glucuronide; tissue jejunum; inhibited by Diclofenac
Homo sapiens: glucuronosyltransferase (EC 2.4.1.17), UGT2B7 (P16662). Source: Regioselective glucuronidation of denopamine: marked species differences and identification of human udp-glucuronosyltransferase isoform (PMID 15608137).
  Denopamine + UDPglucuronate => UDP + Denopamine beta-D-glucuronide; tissue liver; rate law Michaelis-Menten; recombinant; pH 7.5, 37 °C; Km(Denopamine) 0.00148 ± 5e-05 M, concentration(Denopamine) 1.56e-05 to 0.004 M, Vmax/Km(Denopamine) 4.05e-05 l g^-1 s^-1, concentration(UDPglucuronate) 0.005 M, concentration(unknown compound) 0.5 mg/ml, Vmax 5.967e-08 ± 1e-09 mol s^-1 g^-1
  Denopamine + UDPglucuronate => Denopamine beta-D-glucuronide + UDP; tissue liver; inhibited by Diclofenac
Macaca fascicularis: glucuronosyltransferase (EC 2.4.1.17). Source: Regioselective glucuronidation of denopamine: marked species differences and identification of human udp-glucuronosyltransferase isoform (PMID 15608137).
  Denopamine + UDPglucuronate => Denopamine beta-D-glucuronide + UDP; tissue liver; rate law Michaelis-Menten; pH 7.5, 37 °C; Vmax/Km(Denopamine) 3.267e-05 l g^-1 s^-1, Vmax 1.275e-07 ± 2.5e-09 mol s^-1 g^-1, concentration(unknown compound) 0.5 mg/ml, concentration(Denopamine) 1.56e-05 to 0.004 M, Km(Denopamine) 0.00391 ± 0.00013 M, concentration(UDPglucuronate) 0.005 M
  Denopamine + UDPglucuronate => UDP + Denopamine beta-D-glucuronide; tissue liver; rate law Michaelis-Menten; pH 7.5, 37 °C; Km(Denopamine) 0.00184 ± 7e-05 M, concentration(Denopamine) 1.56e-05 to 0.004 M, Vmax/Km(Denopamine) 5.667e-05 l g^-1 s^-1, concentration(UDPglucuronate) 0.005 M, Vmax 1.042e-07 ± 1.833e-09 mol s^-1 g^-1, concentration(unknown compound) 0.5 mg/ml
Oryctolagus cuniculus: glucuronosyltransferase (EC 2.4.1.17). Source: Regioselective glucuronidation of denopamine: marked species differences and identification of human udp-glucuronosyltransferase isoform (PMID 15608137).
  UDPglucuronate + Denopamine => Denopamine beta-D-glucuronide + UDP; tissue liver; rate law Michaelis-Menten; pH 7.5, 37 °C; concentration(Denopamine) 7.8e-07 to 0.0002 M, Vmax 4.617e-08 ± 2e-09 mol s^-1 g^-1, Km(Denopamine) 1.8e-05 ± 3e-06 M, concentration(UDPglucuronate) 0.005 M, Vmax/Km(Denopamine) 0.002533 l g^-1 s^-1, concentration(unknown compound) 0.1 mg/ml
Rattus norvegicus: glucuronosyltransferase (EC 2.4.1.17). Source: Regioselective glucuronidation of denopamine: marked species differences and identification of human udp-glucuronosyltransferase isoform (PMID 15608137).
  Denopamine + UDPglucuronate => Denopamine beta-D-glucuronide + UDP; tissue liver; rate law Michaelis-Menten; pH 7.5, 37 °C; concentration(UDPglucuronate) 0.005 M, Km(Denopamine) 2.2e-06 ± 3e-07 M, Vmax/Km(Denopamine) 0.02033 l g^-1 s^-1, concentration(Denopamine) 7.8e-07 to 0.0002 M, Vmax 4.467e-08 ± 1.167e-09 mol s^-1 g^-1, concentration(unknown compound) 0.1 mg/ml